MNXR202471: lipoamidase

Reaction: L-lysyl-[lipoyl-carrier protein] (MNXM1090150) + (R)-lipoate (MNXM1371179) = N(6)-[(R)-lipoyl]-L-lysyl-[lipoyl-carrier protein] (MNXM1090152) + H2O (WATER)
Not balanced or not checked.
Compounds:
- L-lysyl-[lipoyl-carrier protein] (MNXM1090150; rheaG:10500)
- (R)-lipoate (MNXM1371179; chebi:83088), C8H13O2S2, charge -1, SMILES O=C([O-])CCCC[C@@H]1CCSS1
- N(6)-[(R)-lipoyl]-L-lysyl-[lipoyl-carrier protein] (MNXM1090152; rheaG:10502)
- H2O (WATER; mnx:WATER), H2O, charge 0, SMILES [H]O[H]
EC numbers: 3.5.1.138 (lipoamidase)

The same reaction in each source database:
- Rhea 76519: N(6)-[(R)-lipoyl]-L-lysyl-[lipoyl-carrier protein] + H2O = L-lysyl-[lipoyl-carrier protein] + (R)-lipoate
